MNXR112382: L-glutamine:3-amino-2,3-dideoxy-scyllo-inosose aminotransferase

Reaction: 2-oxoglutaramate (MNXM1091725) + 2-deoxystreptamine (MNXM6702) = L-glutamine (MNXM37) + 3-amino-2,3-dideoxy-scyllo-inosose (MNXM8100)
Mass and charge balanced.
Compounds:
- 2-oxoglutaramate (MNXM1091725; chebi:16769), C5H6NO4, charge -1, SMILES NC(=O)CCC(=O)C(=O)[O-]
- 2-deoxystreptamine (MNXM6702; chebi:65069), C6H16N2O3, charge 2, SMILES [NH3+][C@@H]1C[C@H]([NH3+])[C@@H](O)[C@H](O)[C@H]1O
- L-glutamine (MNXM37; chebi:58359), C5H10N2O3, charge 0, SMILES NC(=O)CC[C@H]([NH3+])C(=O)[O-]
- 3-amino-2,3-dideoxy-scyllo-inosose (MNXM8100; chebi:65002), C6H12NO4, charge 1, SMILES [NH3+][C@H]1CC(=O)[C@H](O)[C@@H](O)[C@@H]1O
EC numbers: 2.6.1.-; 2.6.1.101 (L-glutamine:3-amino-2,3-dideoxy-scyllo-inosose aminotransferase)

The same reaction in each source database:
- KEGG R08891 (L-glutamine:3-amino-2,3-dideoxy-scyllo-inosose aminotransferase): 3-Amino-2,3-dideoxy-scyllo-inosose + L-Glutamine <=> 2-Deoxystreptamine + 2-Oxoglutaramate
- MetaCyc RXN-13119: L-glutamine + 3-amino-2,3-dideoxy-scyllo-inosose <=> 2-oxoglutaramate + 2-deoxystreptamine
- Rhea 34151: 3-amino-2,3-dideoxy-scyllo-inosose + L-glutamine = 2-deoxystreptamine + 2-oxoglutaramate
- ModelSEED rxn15845 (L-glutamine:3-amino-2,3-dideoxy-scyllo-inosose aminotransferase; L-glutamine:3-amino-2,3,4-trihydroxycyclohexanone aminotransferase; R08891): L-Glutamine + 2-Deoxy-3-keto-scyllo-inosamine = 2-Oxoglutaramate + 2-Deoxystreptamine
